Type: protein
Organism: Homo sapiens

Targets:
1. [this protein] up-regulates the activity of DVL2 by binding. PMID 33015133
2. [this protein] up-regulates the activity of SDCBP2 by relocalization. PMID 33015133

Regulator: TM4SF1
Identifier: P30408
Protein name: Transmembrane 4 L6 family member 1